Pathway figure: PIM1 enhances aggressive oncogenic characteristics in breast cancer through multiple mechanisms
Paper: PIM1 kinase and its diverse substrate in solid tumors. Rituparna Choudhury, et al. Cell Commun Signal. 2024;22(NA). PMC11531143, F2
Candidate Homo sapiens genes, from OCR of the figure and alias matching: IL6R, PIM1, RUNX3, NOTCH1, NOTCH3, BAD, CDKN1A, CDKN2B, AR, NDRG1, HNRNPK, TRIM28, CAPZA1, NFATC1

Caption: A PIM1 enhances aggressive oncogenic characteristics in breast cancer through multiple mechanisms. PIM1 expression is triggered by estradiol in breast cancer cells, and this triggering is facilitated by ERα-regulated enhancers situated distally upstream from the gene. Increased PIM1 levels enhanced the proliferation of breast cancer cells, accompanied by decreased expression of cyclin-dependent protein kinase inhibitors CDKN1A and CDKN2B. PIM1 was also transcriptionally activated by the IL-6/STAT3 axis, playing a crucial role in promoting EMT and stemness in breast cancer cells. This process involves phosphorylation of c-Myc, a target/cofactor for PIM1, which contributes to MYC-driven tumorigenesis through phosphorylation of Histone-H3 at S10. PIM1 could enhance the stem cell-like traits of breast cancer cells by promoting the phosphorylation and cytoplasmic localization of RUNX3. The translocation of RUNX3 from the nucleus hindered its function as a tumor suppressor, leading to the acquisition of stem cell traits by breast cancer cells. PIM-mediated phosphorylation inhibits CSL-dependent activity of Notch3 but promotes that of Notch1. Despite the difference, both cases of phosphorylation ultimately lead to increased tumor growth. Green circles show activating phosphorylation events. Green and red arrows represent activating and inactivating pathways, respectively. B PIM1 promotes prostate cancer through the phosphorylation of diverse substrates. PIM1 plays a crucial role in prostate cancer by phosphorylating the AR at S213, affecting AR target gene expression. Additionally, PIM1 targets the AR co-activator, 14–3-3 ζ, at S64, leading to alterations in AR transcriptional activity. PIM1 also phosphorylates the metastasis suppressor protein NDRG1 at S330, resulting in reduced stability, nuclear localization, and interaction with AR. PIM1 enhances NFATC1 transcriptional activity by phosphorylating it at S257 and S335, thereby promoting prostate cancer cell migration, invasion, metastasis, and tumor angiogenesis. Additionally, PIM1 phosphorylates Capza1 at S106 and S126, and Capzb2 at S182, S192, and S226, resulting in enhanced adhesion and migration of human prostate cancer cells
